Relations of Homo sapiens MANSC1 in Recon X, through Pathway Commons
Pathway Commons derived these pairs by rule from the database's reactions. Any PMIDs belong to those reactions, and may not test the pair.

MANSC1 catalyses a step that precedes the step catalysed by NAGK [PMID 10824116, 11085997]; RENBP [PMID 11085997, 12499362].
MANSC1 controls consumption of chitin [PMID 11085997].
MANSC1 controls production of aldehydo-N-acetyl-D-glucosamine [PMID 11085997].